A biochemical reaction

Equation:
2-Methylcitrate <=> (Z)-But-2-ene-1,2,3-tricarboxylate + H2O

Compounds:
* H2O (C00001, H2O)
* 2-Methylcitrate (C02225, C7H10O7)
* (Z)-But-2-ene-1,2,3-tricarboxylate (C04225, C7H8O6)

Substrate-product pairs:
* 2-Methylcitrate / (Z)-But-2-ene-1,2,3-tricarboxylate (RC01152)

Pathways:
* Propanoate metabolism (map00640)
* Metabolic pathways (map01100)
* Microbial metabolism in diverse environments (map01120)
* Carbon metabolism (map01200)

Modules:
* Methylcitrate cycle (M00982)

This reaction is (2S,3S)-2-hydroxybutane-1,2,3-tricarboxylate hydro-lyase [(Z)-but-2-ene-1,2,3-tricarboxylate-forming].
KEGG reaction R04424

Enzymes:
* 2-methylcitrate dehydratase (EC 4.2.1.79)

Orthologs:
* 2-methylcitrate dehydratase (prpD, K01720): budding yeast PDH1; E. coli prpD

Cross-references:
* RHEA: 17728
